Pathway figure: Complete staphyloxanthin biosynthetic pathway, gene cluster organization, and reconstructed staphyloxanthin pathway in heterologous host E
Paper: Functional Expression and Extension of Staphylococcal Staphyloxanthin Biosynthetic Pathway in Escherichia coli. Se Hyeuk Kim, et al. J Biol Chem. 2012 Jun 22;287(26):21575-21583. PMC3381123, F1

Caption: Complete staphyloxanthin biosynthetic pathway, gene cluster organization, and reconstructed staphyloxanthin pathway in heterologous host E. coli. A, structures of carotenoids produced in recombinant E. coli but not in S. aureus are shown in blue. B, the C30 carotenogenic gene cluster found in Methylomonas sp. strain 16a, the staphyloxanthin gene cluster, and the aldH gene encoding 4,4′-diaponeurosporen-aldehyde dehydrogenase in S. aureus. IPP, isopentenyl diphosphate; FPP, farnesyl diphosphate.
